Apo-GcvH (cpd22380) in ModelSEED biochemistry

MetaCyc Apo-GcvH

Consumed in:
- Lipoyl-AMP + Apo-GcvH <=> AMP + PROTEIN-LIPOYLLYSINE (rxn23337, EC 2.7.7.63)
- Lipoyl-ACP + Apo-GcvH <=> ACP + PROTEIN-LIPOYLLYSINE (rxn25980)
- ATP + H+ + (R)-Lipoic acid + Apo-GcvH <=> PPi + AMP + PROTEIN-LIPOYLLYSINE (rxn25981, EC 2.7.7.63)